Pathway figure: Illustration of heterogeneous cancer death induced by dihydroartemisinin plus epirubicin liposomes through autophagy, apoptosis and necrosis
Paper: Nanostructured Dihydroartemisinin Plus Epirubicin Liposomes Enhance Treatment Efficacy of Breast Cancer by Inducing Autophagy and Apoptosis. Ying-Jie Hu, et al. Nanomaterials (Basel). 2018 Oct;8(10):804. PMC6215314, F6
Automatic matches of the figure's words to Homo sapiens gene names (unchecked): BAX, ATG14, UVRAG
Automatic matches of the figure's words to Mus musculus gene names (unchecked): Bax, Atg14, Uvrag

Caption: Illustration of heterogeneous cancer death induced by dihydroartemisinin plus epirubicin liposomes through autophagy, apoptosis and necrosis. The nanostructured dihydroartemisinin plus epirubicin liposomes were internalized by cancer cells, escaped from the lysosomes, and existed in two states: the raptured and intact liposomes. Drugs, which either are from the raptured liposomes or are released from the intact liposomes, come into play actions: 1, dihydroartemisinin interacts with the BH3 domain of Bcl-2, thus suppressing the binding of Bcl-2 with Beclin 1, activating the class III phosphatidylinositol 3-kinase (PI3K) complex to produce phosphatidylinositol 3-phosphate (PtdIns3P) in promoting the excessive autophagy. 2, dihydroartemisinin suppresses the binding of Bcl-2 with Bax, which allows Bax to attach onto mitochondria, to activate upstream caspase 9 and afterwards downstream caspase 3 in initiating a cascade of apoptosis via the mitochondria pathway. 3, Epirubicin intercalates DNA strands, resulting in necrosis of cancer cells.
